Organism: Homo sapiens

Regulation collected from pathway and interaction resources:
- MYC (Myc proto-oncogene protein) activates [this gene product] [SPIKE; PMID 17093053]

Intercellular roles and location: intracellular, secreted, transmembrane

Target: TMX1
Identifier: Q9H3N1
Protein name: Thioredoxin-related transmembrane protein 1